RNPEPL1
Organism: Homo sapiens
Identifier: Q9HAU8
Protein name: Aminopeptidase RNPEPL1

Regulation collected from pathway and interaction resources:
1. AR (Androgen receptor) regulates transcription of RNPEPL1 [HTRIdb; PMID 20610535]

Intercellular roles and location: intracellular, receptor